Equation: 2-acetolactate = 3-hydroxy-3-methyl-2-oxobutanoate
Left side:
- 2-acetolactate [2-acetyllactate]: CHEBI:57774; formula C5H7O4, charge -1; SMILES CC(=O)C(C)(O)C(=O)[O-]
Right side:
- 3-hydroxy-3-methyl-2-oxobutanoate: CHEBI:11812; formula C5H7O4, charge -1; SMILES CC(C)(O)C(=O)C(=O)[O-]
Reaction SMILES (left to right): CC(=O)C(C)(O)C(=O)[O-]>>CC(C)(O)C(=O)C(=O)[O-]
Status: approved, chemically balanced.

Literature: PMID:4384955

Enzyme classification: EC 5.4.99.3, 2-acetolactate mutase
Gene Ontology function: GO:0047534 2-acetolactate mutase activity
Cross-references: MetaCyc 2-ACETOLACTATE-MUTASE-RXN; KEGG R03052
Rhea entry RHEA:16361.
